S-(1,2-dichlorovinyl)cysteine (part 10 of 20)
Homo sapiens, Comparative Toxicogenomics Database, MeSH C039961

- [S-(1,2-dichlorovinyl)cysteine affects the susceptibility to Lipopolysaccharides] which results in increased expression of KLRC1 mRNA (PMID 35811015)
- [S-(1,2-dichlorovinyl)cysteine co-treated with Lipopolysaccharides] results in decreased expression of KLRC2 mRNA (PMID 35811015)
- [S-(1,2-dichlorovinyl)cysteine affects the susceptibility to Lipopolysaccharides] which results in increased expression of KLRC3 mRNA (PMID 35811015)
- [S-(1,2-dichlorovinyl)cysteine co-treated with Lipopolysaccharides] results in decreased expression of KLRC3 mRNA (PMID 35811015)
- [S-(1,2-dichlorovinyl)cysteine affects the susceptibility to Lipopolysaccharides] which results in increased expression of KLRC4-KLRK1 mRNA (PMID 35811015)
- [S-(1,2-dichlorovinyl)cysteine co-treated with Lipopolysaccharides] results in decreased expression of KLRC4-KLRK1 mRNA (PMID 35811015)
- S-(1,2-dichlorovinyl)cysteine inhibits the reaction [Lipopolysaccharides results in decreased expression of KLRG1 mRNA] (PMID 35811015)
- [S-(1,2-dichlorovinyl)cysteine affects the susceptibility to Lipopolysaccharides] which results in increased expression of KLRK1 mRNA (PMID 35811015)
- [S-(1,2-dichlorovinyl)cysteine co-treated with Lipopolysaccharides] results in decreased expression of KLRK1 mRNA (PMID 35811015)
- [S-(1,2-dichlorovinyl)cysteine affects the susceptibility to Lipopolysaccharides] which results in increased expression of KNOP1P1 mRNA (PMID 35811015)
- [S-(1,2-dichlorovinyl)cysteine affects the susceptibility to Lipopolysaccharides] which results in increased expression of KNOP1P3 mRNA (PMID 35811015)
- S-(1,2-dichlorovinyl)cysteine inhibits the reaction [Lipopolysaccharides results in decreased expression of KRABD2 mRNA] (PMID 35811015)
- [S-(1,2-dichlorovinyl)cysteine affects the susceptibility to Lipopolysaccharides] which results in increased expression of KREMEN2 mRNA (PMID 35811015)
- S-(1,2-dichlorovinyl)cysteine inhibits the reaction [Lipopolysaccharides results in decreased expression of KRT12 mRNA] (PMID 35811015)
- [S-(1,2-dichlorovinyl)cysteine affects the susceptibility to Lipopolysaccharides] which results in increased expression of KRT15 mRNA (PMID 35811015)
- [S-(1,2-dichlorovinyl)cysteine affects the susceptibility to Lipopolysaccharides] which results in increased expression of KRT16P2 mRNA (PMID 35811015)
- [S-(1,2-dichlorovinyl)cysteine co-treated with Lipopolysaccharides] results in decreased expression of KRT16P2 mRNA (PMID 35811015)
- [S-(1,2-dichlorovinyl)cysteine affects the susceptibility to Lipopolysaccharides] which results in increased expression of KRT17 mRNA (PMID 35811015)
- [S-(1,2-dichlorovinyl)cysteine affects the susceptibility to Lipopolysaccharides] which results in increased expression of KRT17P1 mRNA (PMID 35811015)
- [S-(1,2-dichlorovinyl)cysteine co-treated with Lipopolysaccharides] results in decreased expression of KRT17P1 mRNA (PMID 35811015)
- [S-(1,2-dichlorovinyl)cysteine co-treated with Lipopolysaccharides] results in decreased expression of KRT17P2 mRNA (PMID 35811015)
- [S-(1,2-dichlorovinyl)cysteine affects the susceptibility to Lipopolysaccharides] which results in increased expression of KRT17P3 mRNA (PMID 35811015)
- [S-(1,2-dichlorovinyl)cysteine co-treated with Lipopolysaccharides] results in decreased expression of KRT17P3 mRNA (PMID 35811015)
- [S-(1,2-dichlorovinyl)cysteine co-treated with Lipopolysaccharides] results in decreased expression of KRT17P6 mRNA (PMID 35811015)
- [S-(1,2-dichlorovinyl)cysteine co-treated with Lipopolysaccharides] results in decreased expression of KRT18 mRNA (PMID 35811015)
- [S-(1,2-dichlorovinyl)cysteine affects the susceptibility to Lipopolysaccharides] which results in increased expression of KRT18P32 mRNA (PMID 35811015)
- [S-(1,2-dichlorovinyl)cysteine co-treated with Lipopolysaccharides] results in decreased expression of KRT18P32 mRNA (PMID 35811015)
- [S-(1,2-dichlorovinyl)cysteine co-treated with Lipopolysaccharides] results in decreased expression of KRT80 mRNA (PMID 35811015)
- [S-(1,2-dichlorovinyl)cysteine affects the susceptibility to Lipopolysaccharides] which results in increased expression of KRT8P31 mRNA (PMID 35811015)
- [S-(1,2-dichlorovinyl)cysteine co-treated with Lipopolysaccharides] results in increased expression of KRT8P31 mRNA (PMID 35811015)
- [S-(1,2-dichlorovinyl)cysteine affects the susceptibility to Lipopolysaccharides] which results in increased expression of KRTAP5-AS1 mRNA (PMID 35811015)
- S-(1,2-dichlorovinyl)cysteine inhibits the reaction [Colforsin results in increased expression of KYAT1 mRNA] (PMID 37544576)
- [S-(1,2-dichlorovinyl)cysteine affects the susceptibility to Lipopolysaccharides] which results in increased expression of KYNU mRNA (PMID 35811015)
- [S-(1,2-dichlorovinyl)cysteine co-treated with Lipopolysaccharides] results in increased expression of KYNU mRNA (PMID 35811015)
- [S-(1,2-dichlorovinyl)cysteine co-treated with Lipopolysaccharides] results in decreased expression of L3MBTL3 mRNA (PMID 35811015)
- [S-(1,2-dichlorovinyl)cysteine affects the susceptibility to Lipopolysaccharides] which results in increased expression of LAD1 mRNA (PMID 35811015)
- [S-(1,2-dichlorovinyl)cysteine co-treated with Lipopolysaccharides] results in increased expression of LAD1 mRNA (PMID 35811015)
- [S-(1,2-dichlorovinyl)cysteine co-treated with Lipopolysaccharides] results in increased expression of LAMA2 mRNA (PMID 35811015)
- [S-(1,2-dichlorovinyl)cysteine affects the susceptibility to Lipopolysaccharides] which results in increased expression of LAMA4 mRNA (PMID 35811015)
- [S-(1,2-dichlorovinyl)cysteine co-treated with Lipopolysaccharides] results in decreased expression of LAMA4 mRNA (PMID 35811015)
- [S-(1,2-dichlorovinyl)cysteine co-treated with Lipopolysaccharides] results in increased expression of LAMB1 mRNA (PMID 35811015)
- [S-(1,2-dichlorovinyl)cysteine co-treated with Lipopolysaccharides] results in increased expression of LAMB4 mRNA (PMID 35811015)
- [S-(1,2-dichlorovinyl)cysteine co-treated with Lipopolysaccharides] results in increased expression of LAMP3 mRNA (PMID 35811015)
- S-(1,2-dichlorovinyl)cysteine inhibits the reaction [Lipopolysaccharides results in increased expression of LAMP3 mRNA] (PMID 35811015)
- [S-(1,2-dichlorovinyl)cysteine affects the susceptibility to Lipopolysaccharides] which results in increased expression of LBH mRNA (PMID 35811015)
- [S-(1,2-dichlorovinyl)cysteine co-treated with Lipopolysaccharides] results in decreased expression of LBH mRNA (PMID 35811015)
- [S-(1,2-dichlorovinyl)cysteine affects the susceptibility to Lipopolysaccharides] which results in increased expression of LBHD2 mRNA (PMID 35811015)
- [S-(1,2-dichlorovinyl)cysteine co-treated with Lipopolysaccharides] results in increased expression of LBHD2 mRNA (PMID 35811015)
- [S-(1,2-dichlorovinyl)cysteine co-treated with Lipopolysaccharides] results in increased expression of LBP mRNA (PMID 35811015)
- [S-(1,2-dichlorovinyl)cysteine affects the susceptibility to Lipopolysaccharides] which results in increased expression of LCP2 mRNA (PMID 35811015)
- [S-(1,2-dichlorovinyl)cysteine affects the susceptibility to Lipopolysaccharides] which results in increased expression of LCT mRNA (PMID 35811015)
- [S-(1,2-dichlorovinyl)cysteine affects the susceptibility to Lipopolysaccharides] which results in increased expression of LCT-AS1 mRNA (PMID 35811015)
- [S-(1,2-dichlorovinyl)cysteine affects the susceptibility to Lipopolysaccharides] which results in increased expression of LDHAL6B mRNA (PMID 35811015)
- [S-(1,2-dichlorovinyl)cysteine co-treated with Lipopolysaccharides] results in increased expression of LDHAL6B mRNA (PMID 35811015)
- S-(1,2-dichlorovinyl)cysteine inhibits the reaction [Lipopolysaccharides results in increased expression of LDLRAD3 mRNA] (PMID 35811015)
- [S-(1,2-dichlorovinyl)cysteine affects the susceptibility to Lipopolysaccharides] which results in increased expression of LDLRAP1 mRNA (PMID 35811015)
- [S-(1,2-dichlorovinyl)cysteine co-treated with Lipopolysaccharides] results in decreased expression of LDLRAP1 mRNA (PMID 35811015)
- [S-(1,2-dichlorovinyl)cysteine affects the susceptibility to Lipopolysaccharides] which results in increased expression of LERFS mRNA (PMID 35811015)
- [S-(1,2-dichlorovinyl)cysteine co-treated with Lipopolysaccharides] results in increased expression of LERFS mRNA (PMID 35811015)
- [S-(1,2-dichlorovinyl)cysteine affects the susceptibility to Lipopolysaccharides] which results in increased expression of LGALS12 mRNA (PMID 35811015)
- [S-(1,2-dichlorovinyl)cysteine co-treated with Lipopolysaccharides] results in decreased expression of LGALS12 mRNA (PMID 35811015)
- [S-(1,2-dichlorovinyl)cysteine affects the susceptibility to Lipopolysaccharides] which results in increased expression of LGALS4 mRNA (PMID 35811015)
- [S-(1,2-dichlorovinyl)cysteine affects the susceptibility to Lipopolysaccharides] which results in increased expression of LGALS8-AS1 mRNA (PMID 35811015)
- [S-(1,2-dichlorovinyl)cysteine co-treated with Lipopolysaccharides] results in increased expression of LGALS8-AS1 mRNA (PMID 35811015)
- [S-(1,2-dichlorovinyl)cysteine affects the susceptibility to Lipopolysaccharides] which results in increased expression of LGI2 mRNA (PMID 35811015)
- [S-(1,2-dichlorovinyl)cysteine co-treated with Lipopolysaccharides] results in decreased expression of LGI2 mRNA (PMID 35811015)
- [S-(1,2-dichlorovinyl)cysteine affects the susceptibility to Lipopolysaccharides] which results in increased expression of LGMN mRNA (PMID 35811015)
- [S-(1,2-dichlorovinyl)cysteine co-treated with Lipopolysaccharides] results in increased expression of LHFPL3-AS2 mRNA (PMID 35811015)
- [S-(1,2-dichlorovinyl)cysteine affects the susceptibility to Lipopolysaccharides] which results in increased expression of LHFPL6 mRNA (PMID 35811015)
- [S-(1,2-dichlorovinyl)cysteine affects the susceptibility to Lipopolysaccharides] which results in increased expression of LHX1-DT mRNA (PMID 35811015)
- [S-(1,2-dichlorovinyl)cysteine affects the susceptibility to Lipopolysaccharides] which results in increased expression of LHX2 mRNA (PMID 35811015)
- S-(1,2-dichlorovinyl)cysteine inhibits the reaction [Lipopolysaccharides results in increased expression of LHX4 mRNA] (PMID 35811015)
- [S-(1,2-dichlorovinyl)cysteine co-treated with Lipopolysaccharides] results in increased expression of LIF mRNA (PMID 35811015)
- S-(1,2-dichlorovinyl)cysteine inhibits the reaction [Lipopolysaccharides results in increased expression of LIF mRNA] (PMID 35811015)
- [S-(1,2-dichlorovinyl)cysteine affects the susceptibility to Lipopolysaccharides] which results in increased expression of LIFR mRNA (PMID 35811015)
- [S-(1,2-dichlorovinyl)cysteine affects the susceptibility to Lipopolysaccharides] which results in increased expression of LILRA1 mRNA (PMID 35811015)
- [S-(1,2-dichlorovinyl)cysteine co-treated with Lipopolysaccharides] results in decreased expression of LILRA1 mRNA (PMID 35811015)
- [S-(1,2-dichlorovinyl)cysteine affects the susceptibility to Lipopolysaccharides] which results in increased expression of LILRA2 mRNA (PMID 35811015)
- [S-(1,2-dichlorovinyl)cysteine co-treated with Lipopolysaccharides] results in decreased expression of LILRA2 mRNA (PMID 35811015)
- [S-(1,2-dichlorovinyl)cysteine affects the susceptibility to Lipopolysaccharides] which results in increased expression of LILRB1 mRNA (PMID 35811015)
- [S-(1,2-dichlorovinyl)cysteine co-treated with Lipopolysaccharides] results in decreased expression of LILRB1 mRNA (PMID 35811015)
- [S-(1,2-dichlorovinyl)cysteine affects the susceptibility to Lipopolysaccharides] which results in increased expression of LILRP1 mRNA (PMID 35811015)
- [S-(1,2-dichlorovinyl)cysteine co-treated with Lipopolysaccharides] results in decreased expression of LIMK1 mRNA (PMID 35811015)
- [S-(1,2-dichlorovinyl)cysteine co-treated with Lipopolysaccharides] results in increased expression of LINC00158 mRNA (PMID 35811015)
- S-(1,2-dichlorovinyl)cysteine inhibits the reaction [Lipopolysaccharides results in increased expression of LINC00158 mRNA] (PMID 35811015)
- [S-(1,2-dichlorovinyl)cysteine affects the susceptibility to Lipopolysaccharides] which results in increased expression of LINC00174 mRNA (PMID 35811015)
- [S-(1,2-dichlorovinyl)cysteine affects the susceptibility to Lipopolysaccharides] which results in increased expression of LINC00240 mRNA (PMID 35811015)
- [S-(1,2-dichlorovinyl)cysteine affects the susceptibility to Lipopolysaccharides] which results in increased expression of LINC00298 mRNA (PMID 35811015)
- [S-(1,2-dichlorovinyl)cysteine co-treated with Lipopolysaccharides] results in increased expression of LINC00298 mRNA (PMID 35811015)
- [S-(1,2-dichlorovinyl)cysteine affects the susceptibility to Lipopolysaccharides] which results in increased expression of LINC00299 mRNA (PMID 35811015)
- [S-(1,2-dichlorovinyl)cysteine co-treated with Lipopolysaccharides] results in increased expression of LINC00299 mRNA (PMID 35811015)
- [S-(1,2-dichlorovinyl)cysteine affects the susceptibility to Lipopolysaccharides] which results in increased expression of LINC00333 mRNA (PMID 35811015)
- [S-(1,2-dichlorovinyl)cysteine co-treated with Lipopolysaccharides] results in increased expression of LINC00355 mRNA (PMID 35811015)
- [S-(1,2-dichlorovinyl)cysteine affects the susceptibility to Lipopolysaccharides] which results in increased expression of LINC00398 mRNA (PMID 35811015)
- [S-(1,2-dichlorovinyl)cysteine co-treated with Lipopolysaccharides] results in decreased expression of LINC00398 mRNA (PMID 35811015)
- [S-(1,2-dichlorovinyl)cysteine affects the susceptibility to Lipopolysaccharides] which results in increased expression of LINC00412 mRNA (PMID 35811015)
- [S-(1,2-dichlorovinyl)cysteine affects the susceptibility to Lipopolysaccharides] which results in increased expression of LINC00426 mRNA (PMID 35811015)
- [S-(1,2-dichlorovinyl)cysteine co-treated with Lipopolysaccharides] results in increased expression of LINC00426 mRNA (PMID 35811015)
- [S-(1,2-dichlorovinyl)cysteine affects the susceptibility to Lipopolysaccharides] which results in increased expression of LINC00431 mRNA (PMID 35811015)
- [S-(1,2-dichlorovinyl)cysteine co-treated with Lipopolysaccharides] results in increased expression of LINC00431 mRNA (PMID 35811015)
- [S-(1,2-dichlorovinyl)cysteine affects the susceptibility to Lipopolysaccharides] which results in increased expression of LINC00462 mRNA (PMID 35811015)
- [S-(1,2-dichlorovinyl)cysteine affects the susceptibility to Lipopolysaccharides] which results in increased expression of LINC00477 mRNA (PMID 35811015)
- [S-(1,2-dichlorovinyl)cysteine affects the susceptibility to Lipopolysaccharides] which results in increased expression of LINC00484 mRNA (PMID 35811015)
- S-(1,2-dichlorovinyl)cysteine inhibits the reaction [Lipopolysaccharides results in increased expression of LINC00511 mRNA] (PMID 35811015)
- [S-(1,2-dichlorovinyl)cysteine affects the susceptibility to Lipopolysaccharides] which results in increased expression of LINC00520 mRNA (PMID 35811015)
- [S-(1,2-dichlorovinyl)cysteine co-treated with Lipopolysaccharides] results in increased expression of LINC00520 mRNA (PMID 35811015)
- [S-(1,2-dichlorovinyl)cysteine affects the susceptibility to Lipopolysaccharides] which results in increased expression of LINC00604 mRNA (PMID 35811015)
- [S-(1,2-dichlorovinyl)cysteine co-treated with Lipopolysaccharides] results in increased expression of LINC00604 mRNA (PMID 35811015)
- [S-(1,2-dichlorovinyl)cysteine affects the susceptibility to Lipopolysaccharides] which results in increased expression of LINC00616 mRNA (PMID 35811015)
- [S-(1,2-dichlorovinyl)cysteine co-treated with Lipopolysaccharides] results in increased expression of LINC00616 mRNA (PMID 35811015)
- [S-(1,2-dichlorovinyl)cysteine affects the susceptibility to Lipopolysaccharides] which results in increased expression of LINC00629 mRNA (PMID 35811015)
- [S-(1,2-dichlorovinyl)cysteine affects the susceptibility to Lipopolysaccharides] which results in increased expression of LINC00632 mRNA (PMID 35811015)
- [S-(1,2-dichlorovinyl)cysteine affects the susceptibility to Lipopolysaccharides] which results in increased expression of LINC00659 mRNA (PMID 35811015)
- [S-(1,2-dichlorovinyl)cysteine co-treated with Lipopolysaccharides] results in increased expression of LINC00677 mRNA (PMID 35811015)
- [S-(1,2-dichlorovinyl)cysteine affects the susceptibility to Lipopolysaccharides] which results in increased expression of LINC00683 mRNA (PMID 35811015)
- S-(1,2-dichlorovinyl)cysteine inhibits the reaction [Lipopolysaccharides results in decreased expression of LINC00896 mRNA] (PMID 35811015)
- S-(1,2-dichlorovinyl)cysteine inhibits the reaction [Lipopolysaccharides results in decreased expression of LINC00899 mRNA] (PMID 35811015)
- [S-(1,2-dichlorovinyl)cysteine co-treated with Lipopolysaccharides] results in decreased expression of LINC00900 mRNA (PMID 35811015)
- S-(1,2-dichlorovinyl)cysteine inhibits the reaction [Lipopolysaccharides results in decreased expression of LINC00920 mRNA] (PMID 35811015)
- [S-(1,2-dichlorovinyl)cysteine co-treated with Lipopolysaccharides] results in increased expression of LINC00964 mRNA (PMID 35811015)
- [S-(1,2-dichlorovinyl)cysteine affects the susceptibility to Lipopolysaccharides] which results in increased expression of LINC00968 mRNA (PMID 35811015)
- [S-(1,2-dichlorovinyl)cysteine affects the susceptibility to Lipopolysaccharides] which results in increased expression of LINC00971 mRNA (PMID 35811015)
- [S-(1,2-dichlorovinyl)cysteine co-treated with Lipopolysaccharides] results in increased expression of LINC00971 mRNA (PMID 35811015)
- [S-(1,2-dichlorovinyl)cysteine affects the susceptibility to Lipopolysaccharides] which results in increased expression of LINC00973 mRNA (PMID 35811015)
- [S-(1,2-dichlorovinyl)cysteine affects the susceptibility to Lipopolysaccharides] which results in increased expression of LINC00987 mRNA (PMID 35811015)
- [S-(1,2-dichlorovinyl)cysteine co-treated with Lipopolysaccharides] results in decreased expression of LINC00987 mRNA (PMID 35811015)
- [S-(1,2-dichlorovinyl)cysteine co-treated with Lipopolysaccharides] results in increased expression of LINC01004 mRNA (PMID 35811015)
- [S-(1,2-dichlorovinyl)cysteine affects the susceptibility to Lipopolysaccharides] which results in increased expression of LINC01035 mRNA (PMID 35811015)
- [S-(1,2-dichlorovinyl)cysteine affects the susceptibility to Lipopolysaccharides] which results in increased expression of LINC01077 mRNA (PMID 35811015)
- [S-(1,2-dichlorovinyl)cysteine affects the susceptibility to Lipopolysaccharides] which results in increased expression of LINC01087 mRNA (PMID 35811015)
- [S-(1,2-dichlorovinyl)cysteine affects the susceptibility to Lipopolysaccharides] which results in increased expression of LINC01093 mRNA (PMID 35811015)
- [S-(1,2-dichlorovinyl)cysteine co-treated with Lipopolysaccharides] results in increased expression of LINC01093 mRNA (PMID 35811015)
- [S-(1,2-dichlorovinyl)cysteine affects the susceptibility to Lipopolysaccharides] which results in increased expression of LINC01094 mRNA (PMID 35811015)
- [S-(1,2-dichlorovinyl)cysteine co-treated with Lipopolysaccharides] results in increased expression of LINC01121 mRNA (PMID 35811015)
- [S-(1,2-dichlorovinyl)cysteine affects the susceptibility to Lipopolysaccharides] which results in increased expression of LINC01127 mRNA (PMID 35811015)
- [S-(1,2-dichlorovinyl)cysteine affects the susceptibility to Lipopolysaccharides] which results in increased expression of LINC01132 mRNA (PMID 35811015)
- [S-(1,2-dichlorovinyl)cysteine co-treated with Lipopolysaccharides] results in increased expression of LINC01176 mRNA (PMID 35811015)
- S-(1,2-dichlorovinyl)cysteine inhibits the reaction [Lipopolysaccharides results in increased expression of LINC01181 mRNA] (PMID 35811015)
- [S-(1,2-dichlorovinyl)cysteine affects the susceptibility to Lipopolysaccharides] which results in increased expression of LINC01198 mRNA (PMID 35811015)
- [S-(1,2-dichlorovinyl)cysteine co-treated with Lipopolysaccharides] results in decreased expression of LINC01202 mRNA (PMID 35811015)
- [S-(1,2-dichlorovinyl)cysteine affects the susceptibility to Lipopolysaccharides] which results in increased expression of LINC01215 mRNA (PMID 35811015)
- [S-(1,2-dichlorovinyl)cysteine co-treated with Lipopolysaccharides] results in increased expression of LINC01215 mRNA (PMID 35811015)
- [S-(1,2-dichlorovinyl)cysteine affects the susceptibility to Lipopolysaccharides] which results in increased expression of LINC01229 mRNA (PMID 35811015)
- [S-(1,2-dichlorovinyl)cysteine affects the susceptibility to Lipopolysaccharides] which results in increased expression of LINC01232 mRNA (PMID 35811015)
- [S-(1,2-dichlorovinyl)cysteine affects the susceptibility to Lipopolysaccharides] which results in increased expression of LINC01257 mRNA (PMID 35811015)
- [S-(1,2-dichlorovinyl)cysteine affects the susceptibility to Lipopolysaccharides] which results in increased expression of LINC01269 mRNA (PMID 35811015)
- [S-(1,2-dichlorovinyl)cysteine co-treated with Lipopolysaccharides] results in increased expression of LINC01269 mRNA (PMID 35811015)
- [S-(1,2-dichlorovinyl)cysteine affects the susceptibility to Lipopolysaccharides] which results in increased expression of LINC01270 mRNA (PMID 35811015)
- [S-(1,2-dichlorovinyl)cysteine co-treated with Lipopolysaccharides] results in increased expression of LINC01270 mRNA (PMID 35811015)
- [S-(1,2-dichlorovinyl)cysteine affects the susceptibility to Lipopolysaccharides] which results in increased expression of LINC01275 mRNA (PMID 35811015)
- [S-(1,2-dichlorovinyl)cysteine co-treated with Lipopolysaccharides] results in increased expression of LINC01275 mRNA (PMID 35811015)
- [S-(1,2-dichlorovinyl)cysteine affects the susceptibility to Lipopolysaccharides] which results in increased expression of LINC01283 mRNA (PMID 35811015)
- [S-(1,2-dichlorovinyl)cysteine co-treated with Lipopolysaccharides] results in increased expression of LINC01303 mRNA (PMID 35811015)
- [S-(1,2-dichlorovinyl)cysteine affects the susceptibility to Lipopolysaccharides] which results in increased expression of LINC01358 mRNA (PMID 35811015)
- [S-(1,2-dichlorovinyl)cysteine affects the susceptibility to Lipopolysaccharides] which results in increased expression of LINC01410 mRNA (PMID 35811015)
- [S-(1,2-dichlorovinyl)cysteine co-treated with Lipopolysaccharides] results in increased expression of LINC01424 mRNA (PMID 35811015)
- [S-(1,2-dichlorovinyl)cysteine affects the susceptibility to Lipopolysaccharides] which results in increased expression of LINC01484 mRNA (PMID 35811015)
- [S-(1,2-dichlorovinyl)cysteine affects the susceptibility to Lipopolysaccharides] which results in increased expression of LINC01504 mRNA (PMID 35811015)
- [S-(1,2-dichlorovinyl)cysteine co-treated with Lipopolysaccharides] results in increased expression of LINC01524 mRNA (PMID 35811015)
- [S-(1,2-dichlorovinyl)cysteine co-treated with Lipopolysaccharides] results in increased expression of LINC01526 mRNA (PMID 35811015)
- [S-(1,2-dichlorovinyl)cysteine co-treated with Lipopolysaccharides] results in decreased expression of LINC01537 mRNA (PMID 35811015)
- S-(1,2-dichlorovinyl)cysteine inhibits the reaction [Lipopolysaccharides results in decreased expression of LINC01537 mRNA] (PMID 35811015)
- [S-(1,2-dichlorovinyl)cysteine affects the susceptibility to Lipopolysaccharides] which results in increased expression of LINC01539 mRNA (PMID 35811015)
- [S-(1,2-dichlorovinyl)cysteine co-treated with Lipopolysaccharides] results in increased expression of LINC01539 mRNA (PMID 35811015)
- [S-(1,2-dichlorovinyl)cysteine affects the susceptibility to Lipopolysaccharides] which results in increased expression of LINC01585 mRNA (PMID 35811015)
- [S-(1,2-dichlorovinyl)cysteine affects the susceptibility to Lipopolysaccharides] which results in increased expression of LINC01588 mRNA (PMID 35811015)
- [S-(1,2-dichlorovinyl)cysteine co-treated with Lipopolysaccharides] results in increased expression of LINC01588 mRNA (PMID 35811015)
- [S-(1,2-dichlorovinyl)cysteine co-treated with Lipopolysaccharides] results in increased expression of LINC01589 mRNA (PMID 35811015)
- [S-(1,2-dichlorovinyl)cysteine affects the susceptibility to Lipopolysaccharides] which results in increased expression of LINC01602 mRNA (PMID 35811015)
- [S-(1,2-dichlorovinyl)cysteine co-treated with Lipopolysaccharides] results in increased expression of LINC01602 mRNA (PMID 35811015)
- [S-(1,2-dichlorovinyl)cysteine affects the susceptibility to Lipopolysaccharides] which results in increased expression of LINC01619 mRNA (PMID 35811015)
- [S-(1,2-dichlorovinyl)cysteine affects the susceptibility to Lipopolysaccharides] which results in increased expression of LINC01624 mRNA (PMID 35811015)
- [S-(1,2-dichlorovinyl)cysteine affects the susceptibility to Lipopolysaccharides] which results in increased expression of LINC01632 mRNA (PMID 35811015)
- [S-(1,2-dichlorovinyl)cysteine affects the susceptibility to Lipopolysaccharides] which results in increased expression of LINC01633 mRNA (PMID 35811015)
- [S-(1,2-dichlorovinyl)cysteine co-treated with Lipopolysaccharides] results in increased expression of LINC01633 mRNA (PMID 35811015)
- [S-(1,2-dichlorovinyl)cysteine affects the susceptibility to Lipopolysaccharides] which results in increased expression of LINC01635 mRNA (PMID 35811015)
- S-(1,2-dichlorovinyl)cysteine inhibits the reaction [Lipopolysaccharides results in increased expression of LINC01686 mRNA] (PMID 35811015)
- [S-(1,2-dichlorovinyl)cysteine affects the susceptibility to Lipopolysaccharides] which results in increased expression of LINC01701 mRNA (PMID 35811015)
- [S-(1,2-dichlorovinyl)cysteine co-treated with Lipopolysaccharides] results in increased expression of LINC01705 mRNA (PMID 35811015)
- [S-(1,2-dichlorovinyl)cysteine affects the susceptibility to Lipopolysaccharides] which results in increased expression of LINC01719 mRNA (PMID 35811015)
- [S-(1,2-dichlorovinyl)cysteine affects the susceptibility to Lipopolysaccharides] which results in increased expression of LINC01736 mRNA (PMID 35811015)
- [S-(1,2-dichlorovinyl)cysteine co-treated with Lipopolysaccharides] results in decreased expression of LINC01736 mRNA (PMID 35811015)
- [S-(1,2-dichlorovinyl)cysteine co-treated with Lipopolysaccharides] results in increased expression of LINC01740 mRNA (PMID 35811015)
- [S-(1,2-dichlorovinyl)cysteine co-treated with Lipopolysaccharides] results in increased expression of LINC01768 mRNA (PMID 35811015)
- [S-(1,2-dichlorovinyl)cysteine affects the susceptibility to Lipopolysaccharides] which results in increased expression of LINC01778 mRNA (PMID 35811015)
- [S-(1,2-dichlorovinyl)cysteine affects the susceptibility to Lipopolysaccharides] which results in increased expression of LINC01852 mRNA (PMID 35811015)
- [S-(1,2-dichlorovinyl)cysteine co-treated with Lipopolysaccharides] results in decreased expression of LINC01852 mRNA (PMID 35811015)
- [S-(1,2-dichlorovinyl)cysteine co-treated with Lipopolysaccharides] results in increased expression of LINC01857 mRNA (PMID 35811015)
- [S-(1,2-dichlorovinyl)cysteine affects the susceptibility to Lipopolysaccharides] which results in increased expression of LINC01888 mRNA (PMID 35811015)
- [S-(1,2-dichlorovinyl)cysteine co-treated with Lipopolysaccharides] results in increased expression of LINC01888 mRNA (PMID 35811015)
- [S-(1,2-dichlorovinyl)cysteine affects the susceptibility to Lipopolysaccharides] which results in increased expression of LINC01907 mRNA (PMID 35811015)
- [S-(1,2-dichlorovinyl)cysteine co-treated with Lipopolysaccharides] results in decreased expression of LINC01907 mRNA (PMID 35811015)
- [S-(1,2-dichlorovinyl)cysteine co-treated with Lipopolysaccharides] results in increased expression of LINC01949 mRNA (PMID 35811015)
- [S-(1,2-dichlorovinyl)cysteine affects the susceptibility to Lipopolysaccharides] which results in increased expression of LINC01970 mRNA (PMID 35811015)
- [S-(1,2-dichlorovinyl)cysteine co-treated with Lipopolysaccharides] results in increased expression of LINC01991 mRNA (PMID 35811015)
- [S-(1,2-dichlorovinyl)cysteine co-treated with Lipopolysaccharides] results in increased expression of LINC02005 mRNA (PMID 35811015)
- [S-(1,2-dichlorovinyl)cysteine affects the susceptibility to Lipopolysaccharides] which results in increased expression of LINC02009 mRNA (PMID 35811015)
- [S-(1,2-dichlorovinyl)cysteine co-treated with Lipopolysaccharides] results in increased expression of LINC02009 mRNA (PMID 35811015)
- S-(1,2-dichlorovinyl)cysteine inhibits the reaction [Lipopolysaccharides results in increased expression of LINC02015 mRNA] (PMID 35811015)
- [S-(1,2-dichlorovinyl)cysteine affects the susceptibility to Lipopolysaccharides] which results in increased expression of LINC02021 mRNA (PMID 35811015)
- [S-(1,2-dichlorovinyl)cysteine affects the susceptibility to Lipopolysaccharides] which results in increased expression of LINC02090 mRNA (PMID 35811015)
